Reaction: ATP + Myosin light chain <-> ADP + Myosin light chain phosphate (SABIO-RK)

Homo sapiens: non-specific serine/threonine protein kinase (EC 2.7.11.1), DAPK3 (O43293). Source: Novel ZIP kinase isoform lacks leucine zipper (PMID 17126281).
  - ATP + Myosin light chain => Myosin light chain phosphate + ADP; tissue bladder; recombinant; pH 7.5, 25 °C; concentration(ATP) 0.0002 M, concentration(unknown compound) 0.004 to 0.02 mg/ml, concentration(Myosin light chain) 5e-06 to 5e-05 M, Km(Myosin light chain) 7.3e-05 M, Vmax 2.167e-05 mol s^-1 g^-1
  - ATP + Myosin light chain => ADP + Myosin light chain phosphate; tissue bladder; recombinant; pH 7.5, 25 °C; concentration(Myosin light chain) 5e-06 to 5e-05 M, concentration(unknown compound) 0.004 to 0.02 mg/ml, concentration(ATP) 0.0002 M, Km(Myosin light chain) 1.04e-05 M, Vmax 4.517e-06 mol s^-1 g^-1
Homo sapiens: myosin-light-chain kinase (EC 2.7.11.18).
  - Myosin light chain + ATP => ADP + Myosin light chain phosphate; rate law Michaelis-Menten; recombinant; pH 7.4, 22 °C; concentration(Myosin light chain) 1.25e-06 to 1.5e-05 M, concentration(ATP) 1e-07 M, concentration(Ca2+) 0.0003 M, Km(Myosin light chain) 6.5e-06 ± 2.2e-06 M, concentration(Calmodulin) 1e-06 M, Vmax 0.0001983 ± 5.333e-05 mol s^-1 g^-1
  - Myosin light chain + ATP => Myosin light chain phosphate + ADP; rate law Michaelis-Menten; recombinant; pH 7.4, 22 °C; concentration(Ca2+) 0.0003 M, Km(Myosin light chain) 7.2e-06 ± 2.8e-06 M, Vmax 0.0001817 ± 3e-05 mol s^-1 g^-1, concentration(ATP) 1e-07 M, concentration(Calmodulin) 0 to 1e-06 M, concentration(Myosin light chain) 5e-06 M
Homo sapiens: myosin-light-chain kinase (EC 2.7.11.18), MYLK (Q15746). Source: Differential regulation of alternatively spliced endothelial cell myosin light chain kinase isoforms by p60(Src) (PMID 11113114).
  - Myosin light chain + ATP => ADP + Myosin light chain phosphate; tissue umbilical vein endothelial cell; activated by Ca2+, Calmodulin; recombinant; pH 7.4, 22 °C; concentration(ATP) 1e-07 M, concentration(Ca2+) 0.0003 M, Activation constant(Calmodulin) 4.9e-10 M, concentration(Calmodulin) 0 to 1e-06 M, concentration(Myosin light chain) 5e-06 M
  - Myosin light chain + ATP => Myosin light chain phosphate + ADP; tissue umbilical vein endothelial cell; activated by Ca2+, Calmodulin; recombinant; pH 7.4, 22 °C; concentration(ATP) 1e-07 M, concentration(Ca2+) 0.0003 M, concentration(Myosin light chain) 5e-06 M, Activation constant(Calmodulin) 4.3e-10 M, concentration(Calmodulin) 0 to 1e-06 M
Homo sapiens: myosin-light-chain kinase (EC 2.7.11.18), MYLK (Q15746). Source: Fatal thoracic aortic aneurysm and dissection in a large family with a novel MYLK gene mutation: delineation of the clinical phenotype (PMID 29544503).
  - ATP + Myosin light chain => Myosin light chain phosphate + ADP; tissue peripheral blood leukocyte; rate law Michaelis-Menten; recombinant; Km(Myosin light chain) 9.3e-06 ± 1e-07 M, Vmax 0.0003617 ± 5e-06 mol s^-1 g^-1, concentration(Myosin light chain) 0 to 6.5e-05 M
  - Myosin light chain + ATP => ADP + Myosin light chain phosphate; tissue peripheral blood leukocyte
  - Myosin light chain + ATP => ADP + Myosin light chain phosphate; tissue peripheral blood leukocyte; activated by Calmodulin; rate law Michaelis-Menten; recombinant; Km(Calmodulin) 8.47e-10 ± 6e-12 M, concentration(Calmodulin) 0 to 3.5e-08 M
  - Myosin light chain + ATP => ADP + Myosin light chain phosphate; tissue peripheral blood leukocyte; activated by Calmodulin
Mus musculus: myosin-light-chain kinase (EC 2.7.11.18).
  - Myosin light chain + ATP => ADP + Myosin light chain phosphate; rate law Michaelis-Menten; recombinant; pH 7.6, 30 °C; concentration(ATP) 0.0005 M, concentration(Myosin light chain) 1.8e-07 to 3e-06 M, Km(Myosin light chain) 4.3e-06 ± 1.5e-06 M, Vmax 4.333e-06 ± 1e-06 mol s^-1 g^-1
  - ATP + Myosin light chain => Myosin light chain phosphate + ADP; rate law Michaelis-Menten; recombinant; pH 7.6, 30 °C; concentration(Myosin light chain) 1.8e-07 to 3e-06 M, concentration(ATP) 0.0005 M, Km(Myosin light chain) 2.9e-06 ± 8e-07 M, Vmax 3e-06 ± 5e-07 mol s^-1 g^-1, concentration(EGTA) 0.005 M
  - ATP + Myosin light chain => ADP + Myosin light chain phosphate; rate law Michaelis-Menten; recombinant; pH 7.6, 30 °C; concentration(ATP) 0.0005 M, concentration(Myosin light chain) 1.8e-07 to 3e-06 M, concentration(Ca2+) 0.001 M, Vmax 3e-06 ± 5e-07 mol s^-1 g^-1, Km(Myosin light chain) 3.9e-06 ± 1.2e-06 M, concentration(Calmodulin) 1e-06 M
Oryctolagus cuniculus: myosin-light-chain kinase (EC 2.7.11.18).
  - Myosin light chain + ATP => Myosin light chain phosphate + ADP; rate law Michaelis-Menten; recombinant; pH 7.4, 22 °C; Vmax 0.0002833 ± 4.167e-05 mol s^-1 g^-1, concentration(Myosin light chain) 1.25e-06 to 1.5e-05 M, Km(Myosin light chain) 5.2e-06 ± 4e-07 M, concentration(Ca2+) 0.0003 M, concentration(ATP) 1e-07 M, concentration(Calmodulin) 1e-06 M
Oryctolagus cuniculus: myosin-light-chain kinase (EC 2.7.11.18), MYLK (P29294). Source: Differential regulation of alternatively spliced endothelial cell myosin light chain kinase isoforms by p60(Src) (PMID 11113114).
  - Myosin light chain + ATP => ADP + Myosin light chain phosphate; tissue myometrium; activated by Calmodulin, Ca2+; recombinant; pH 7.4, 22 °C; Activation constant(Calmodulin) 2.1e-10 M, concentration(Ca2+) 0.0003 M, concentration(Myosin light chain) 5e-06 M, concentration(Calmodulin) 0 to 1e-06 M, concentration(ATP) 1e-07 M